alpha-D-Col-(1->3)-[alpha-D-Col-(1->6)-]-alpha-D-Glc-(1->4)-alpha-D-Gal-(1->3)-alpha-D-GlcNAc-PP-Und (cpd47253) in ModelSEED biochemistry

formula C87H143NO28P2, charge -2, mass 1713.024; SMILES CC(=O)N[C@H]1[C@@H](OP(=O)([O-])OP(=O)([O-])OC/C=C(/C)CC/C=C(/C)CC/C=C(/C)CC/C=C(/C)CC/C=C(/C)CC/C=C(/C)CC/C=C(/C)CC/C=C(/C)CC/C=C(\C)CC/C=C(\C)CCC=C(C)C)O[C@H](CO)[C@@H](O)[C@@H]1O[C@H]1O[C@H](CO)[C@H](O[C@H]2O[C@H](CO[C@H]3O[C@@H](C)[C@@H](O)C[C@@H]3O)[C@@H](O)[C@H](O[C@H]3O[C@@H](C)[C@@H](O)C[C@@H]3O)[C@H]2O)[C@H](O)[C@H]1O; InChIKey QWEXKJTYPWUJIK-DRQWDPMXSA-L

Synonyms: alpha-D-colitosyl-(1->3)-[alpha-D-colitosyl-(1->6)-]-alpha-D-glucopyranosyl-(1->4)-alpha-D-galactopyranosyl-(1->3)-N-acetyl-alpha-D-glucosaminyl-diphospho-ditrans,octacis-undecaprenol

MetaCyc CPD-23781

Formed in:
- GDP-L-colitose + alpha-D-Col-(1->3)-alpha-D-Glc-(1->4)-alpha-D-Gal-(1->3)-alpha-D-GlcNAc-PP-Und <=> GDP + H+ + alpha-D-Col-(1->3)-[alpha-D-Col-(1->6)-]-alpha-D-Glc-(1->4)-alpha-D-Gal-(1->3)-alpha-D-GlcNAc-PP-Und (rxn57763)
- H+ [outside] + alpha-D-Col-(1->3)-[alpha-D-Col-(1->6)-]-alpha-D-Glc-(1->4)-alpha-D-Gal-(1->3)-alpha-D-GlcNAc-PP-Und [inside] <=> H+ [inside] + alpha-D-Col-(1->3)-[alpha-D-Col-(1->6)-]-alpha-D-Glc-(1->4)-alpha-D-Gal-(1->3)-alpha-D-GlcNAc-PP-Und [outside] (rxn59374)
Consumed in:
- 2 alpha-D-Col-(1->3)-[alpha-D-Col-(1->6)-]-alpha-D-Glc-(1->4)-alpha-D-Gal-(1->3)-alpha-D-GlcNAc-PP-Und <=> H+ + Bactoprenyl diphosphate + Escherichia coli serotype O:111/Salmonella enterica serotype O:35 O antigen (rxn58438)